# PIGS deficiency
KEGG variant 94005v1, Homo sapiens
Type: Loss of function
Gene: PIGS  GPI-anchor transamidase component PIGS

Variations
- mutations; OmimVar: 610271

Networks
- GPI-anchor biosynthesis (nt06018)

Diseases
- Inherited glycosylphosphatidylinositol deficiencies (H01489)

References
- Nguyen TTM et al. Mutations in PIGS, Encoding a GPI Transamidase, Cause a Neurological Syndrome Ranging from Fetal Akinesia to Epileptic Encephalopathy. Am J Hum Genet 103:602-611 (2018) doi:10.1016/j.ajhg.2018.08.014
